Lhx1-mouse-epiblast
GO-CAM causal activity model. Organism: Mus musculus.

Activities in causal order:
1. DNA-binding transcription factor activity, enabled by Eomes [author statement supported by traceable reference: PMID 26494787]
   occurs in: epiblast [PMID 26494787]
   indirectly positively regulates (+) step 3 (Lhx1 DNA-binding transcription factor activity) [mutant phenotype: PMID 26494787]
2. activity of Smad4 [mutant phenotype: PMID 26494787]
   occurs in: epiblast [PMID 26494787]
   indirectly positively regulates (+) step 3 (Lhx1 DNA-binding transcription factor activity) [mutant phenotype: PMID 26494787]
3. DNA-binding transcription factor activity, enabled by Lhx1 [author statement supported by traceable reference: PMID 26494787]
   occurs in: epiblast [PMID 26494787]
   is causally upstream of or within step 5 (endoderm development) [mutant phenotype: PMID 26494787]; step 13 (cell differentiation) [mutant phenotype: PMID 26494787]; step 4 (anatomical structure morphogenesis) [mutant phenotype: PMID 26494787]
4. anatomical structure morphogenesis
   results in morphogenesis of: node [PMID 26494787]
5. endoderm development
   results in development of: definitive endoderm [PMID 26494787]
6. protein binding, enabled by Ssbp3 [physical interaction: PMID 26494787]
   input: Lhx1 [PMID 26494787]
   is causally upstream of or within step 13 (cell differentiation) [author statement supported by traceable reference: PMID 26494787]
7. protein binding, enabled by Ldb1 [physical interaction: PMID 26494787]
   input: Lhx1
   is causally upstream of or within step 13 (cell differentiation)
8. cis-regulatory region sequence-specific DNA binding, enabled by Lhx1 [direct assay: PMID 26494787]
   part of: DNA-binding transcription factor activity [PMID 26494787]
9. DNA-binding transcription factor activity, enabled by Otx2 [author statement supported by traceable reference: PMID 26494787]
   is causally upstream of or within step 13 (cell differentiation) [author statement supported by traceable reference: PMID 26494787]
10. cis-regulatory region sequence-specific DNA binding, enabled by Otx2 [author statement supported by traceable reference: PMID 26494787]
   part of: DNA-binding transcription factor activity [PMID 26494787]
11. core promoter sequence-specific DNA binding, enabled by Foxa2
   part of: RNA polymerase II general transcription initiation factor activity [PMID 26494787]
12. RNA polymerase II general transcription initiation factor activity, enabled by Foxa2 [author statement supported by traceable reference: PMID 26494787]
   is causally upstream of or within step 13 (cell differentiation) [author statement supported by traceable reference: PMID 26494787]
13. cell differentiation
   occurs in: primitive streak [PMID 26494787]
   is causally upstream of mesendoderm development [mutant phenotype: PMID 26494787]
Other statements:
- transcription regulator complex (made of Foxa2, Ldb1, Lhx1, Otx2, Ssbp3) [direct assay: PMID 26494787]

Gene products: Eomes, Foxa2, Ldb1, Lhx1, Otx2, Smad4, Ssbp3